Organism: Stenotrophomonas maltophilia (strain K279a)

Sub-pathway: AMP from ADP
Step 1 of 1: Adenylate kinase, gene adk (Smlt3886), UniProt B2FT48, EC 2.7.4.3
  AMP + ATP = 2 ADP [RHEA:12973]
  Location: Cytoplasm
  Evidence for the pathway: by sequence model

Pathway: AMP biosynthesis via salvage pathway (purine metabolism) in Stenotrophomonas maltophilia (strain K279a).
